MNXR205172: reaction in the MetaNetX namespace

Reaction: UDP (MNXM1102128) + (3R,4S,5S,6R)-2-{[(4E)-2-amino-3-hydroxyoctadec-4-en-1-yl]oxy}-6-(hydroxymethyl)oxane-3,4,5-triol (MNXM1371888) = UDP-alpha-D-glucose (MNXM1364019) + N-acylsphingosine (MNXM1563937)
Not balanced or not checked.
Compounds:
- UDP (MNXM1102128; chebi:58223), C9H11N2O12P2, charge -3, SMILES O=C1C=CN([C@@H]2O[C@H](COP(=O)([O-])OP(=O)([O-])[O-])[C@@H](O)[C@H]2O)C(=O)N1
- (3R,4S,5S,6R)-2-{[(4E)-2-amino-3-hydroxyoctadec-4-en-1-yl]oxy}-6-(hydroxymethyl)oxane-3,4,5-triol (MNXM1371888; chebi:185325), C24H47NO7, charge 0, SMILES CCCCCCCCCCCCC/C=C/C(O)C(N)COC1O[C@H](CO)[C@@H](O)[C@H](O)[C@H]1O
- UDP-alpha-D-glucose (MNXM1364019; chebi:58885), C15H22N2O17P2, charge -2, SMILES O=C1C=CN([C@@H]2O[C@H](COP(=O)([O-])OP(=O)([O-])O[C@H]3O[C@H](CO)[C@@H](O)[C@H](O)[C@H]3O)[C@@H](O)[C@H]2O)C(=O)N1
- N-acylsphingosine (MNXM1563937; vmhM:crm_hs), C19H36NO3*, charge 0, SMILES [*]C(=O)N[C@@H](CO)[C@H](O)/C=C/CCCCCCCCCCCCC

The same reaction in each source database:
- VMH HMR_0761: N-acylsphingosine + UDPglucose => h + UDP + D-glucosyl-N-acylsphingosine
- VMH UGCG: N-acylsphingosine + UDPglucose => h + D-glucosyl-N-acylsphingosine + UDP
